# PPP2CA mutation
KEGG variant 5515v1, Homo sapiens
Type: Loss of function
Gene: PPP2CA  protein phosphatase 2 catalytic subunit alpha

Variations
- mutations; OmimVar: 176915

Networks
- Chromosome cohesion and segregation (nt06512)
- PI3K signaling (nt06530)

Diseases
- Houge-Janssens syndrome (H02632)

References
- Reynhout S et al. De Novo Mutations Affecting the Catalytic C alpha Subunit of PP2A, PPP2CA, Cause Syndromic Intellectual Disability Resembling Other PP2A-Related Neurodevelopmental  Disorders. Am J Hum Genet 104:139-156 (2019) doi:10.1016/j.ajhg.2018.12.002
